Organism: Mus musculus

Receptors in cell-cell communication lists:
1. Itga4 (Integrin alpha-4): listed by ConnectomeDB2025, LIANA mouse consensus; inferred from the human pair; PMID 28913673
2. Ccr4 (C-C chemokine receptor type 4): listed by OmniPath ligrecextra; stimulation

Ligand: Adam11
Protein name: Disintegrin and metalloproteinase domain-containing protein 11